MNXR153134: catechol:oxygen 2,3-oxidoreductase (decyclizing)

Reaction: H(+) (MNXM1) + (2E,4Z)-2-hydroxy-6-oxohexa-2,4-dienoate (MNXM726700) = catechol (MNXM731896) + O2 (MNXM735438)
Mass and charge balanced.
Compounds:
- H(+) (MNXM1; mnx:PROTON), H, charge 1, SMILES [H+]
- (2E,4Z)-2-hydroxy-6-oxohexa-2,4-dienoate (MNXM726700; chebi:66943), C6H5O4, charge -1, SMILES O=C/C=C\C=C(\O)C(=O)[O-]
- catechol (MNXM731896; chebi:18135), C6H6O2, charge 0, SMILES OC1=CC=CC=C1O
- O2 (MNXM735438; chebi:15379), O2, charge 0, SMILES O=O
EC numbers: 1.13.11.2 (catechol 2,3-dioxygenase)

The same reaction in each source database:
- KEGG R00816 (catechol:oxygen 2,3-oxidoreductase (decyclizing)): Catechol + Oxygen <=> 2-Hydroxymuconate semialdehyde
